oleoresin monoterpene volatiles biosynthesis

Source: MetaCyc pathway diagram

Processes:
1. geranyl diphosphate => diphosphate + (-)-α-pinene
   catalysed by: (4S)-limonene synthase; pinene synthase; terpinolene synthase; camphene synthase; 3-carene synthase; monoterpene synthase; 1,8-cineole synthase; β-phellandrene synthase
2. geranyl diphosphate => diphosphate + (-)-β-pinene
   catalysed by: pinene synthase; β-phellandrene synthase; (4S)-limonene synthase; terpinolene synthase; 1,8-cineole synthase
3. geranyl diphosphate => diphosphate + (+)-3-carene
   catalysed by: R-linalool synthase; 3-carene synthase
4. geranyl diphosphate => diphosphate + β-myrcene
   catalysed by: pinene synthase; (4S)-limonene synthase; 3-carene synthase; monoterpene synthase 2; geranyl diphosphate synthase / myrcene synthase; myrcene synthase; R-linalool synthase; γ-humulene synthase; δ-selinene synthase; 1,8-cineole synthase
5. geranyl diphosphate => diphosphate + (-)-camphene
   catalysed by: camphene synthase
6. geranyl diphosphate => diphosphate + tricyclene
   catalysed by: myrcene synthase
7. geranyl diphosphate => diphosphate + (-)-β-phellandrene
   catalysed by: pinene synthase; β-phellandrene synthase; (4S)-limonene synthase; 3-carene synthase; monoterpene synthase 2
8. geranyl diphosphate => diphosphate + (4S)-limonene
   catalysed by: (4S)-limonene synthase; myrcene synthase; β-phellandrene synthase; monoterpene synthase; pinene synthase; camphene synthase; 3-carene synthase; γ-humulene synthase; δ-selinene synthase; 1,8-cineole synthase; terpinolene synthase

Identifier: PWY-5423
